Families of one transporter superfamily:

9.A.55 - The TMEM205 (TMEM205) Family
9.B.62 - The Copper Resistance (CopD) Family

Together, these records describe Copper Resistance (CuR) Superfamily (Transporter Classification Database).